RHEA:37127: dioxidophosphate + 2-oxoglutarate + H2O2 = phosphonate + succinate + CO2 + H(+)

Left side:
- dioxidophosphate [dioxidophosphate(1−)]: CHEBI:44951; formula O2P, charge -1; SMILES O=P[O-]
- 2-oxoglutarate [2-oxoglutarate(2−)]: CHEBI:16810; formula C5H4O5, charge -2; SMILES O=C([O-])CCC(=O)C(=O)[O-]
- H2O2 [hydrogen peroxide]: CHEBI:16240; formula H2O2, charge 0; SMILES OO
Right side:
- phosphonate [phosphonate(2−)]: CHEBI:16215; formula HO3P, charge -2; SMILES O=[PH]([O-])[O-]
- succinate [succinate(2−)]: CHEBI:30031; formula C4H4O4, charge -2; SMILES O=C([O-])CCC(=O)[O-]
- CO2 [carbon dioxide]: CHEBI:16526; formula CO2, charge 0; SMILES O=C=O
- H(+) [hydron]: CHEBI:15378; formula H, charge 1; SMILES [H+]
Reaction SMILES (left to right): O=P[O-].O=C([O-])CCC(=O)C(=O)[O-].[H]OO[H]>>[H]P(=O)([O-])[O-].O=C([O-])CCC(=O)[O-].O=C=O.[H+]
Status: approved, chemically balanced.

Literature: PMID:9791102
